Organism: Homo sapiens
Source: OmniPath curated transcription factor targets

Targets, with the resources that list them (11):
- MUC2 (mucin 2, oligomeric mucus/gel-forming): CollecTRI, DoRothEA, TRRUST; PMID 19786015
- SERPINB5 (serpin family B member 5): CollecTRI, DoRothEA, ExTRI, TRRUST; PMID 12907642, 15466179
- CDH1 (cadherin 1): CollecTRI, DoRothEA, ExTRI, TRRUST; PMID 23449978
- RETNLB (resistin like beta): TRRUST; PMID 19786015
- MMP9 (matrix metallopeptidase 9): CollecTRI, DoRothEA, ExTRI, GEREDB, SIGNOR, TRRUST; PMID 20550708, 22761428
- SPINK4 (serine peptidase inhibitor Kazal type 4): CollecTRI, DoRothEA, TRRUST; PMID 19786015
- AGR2 (anterior gradient 2, protein disulphide isomerase family member): ARACNe-GTEx, CollecTRI, DoRothEA, TRRUST; PMID 19786015
- SQSTM1 (sequestosome 1): CollecTRI, DoRothEA, ExTRI, TRRUST; PMID 12700667
- PLAUR (plasminogen activator, urokinase receptor): CollecTRI, DoRothEA, TRRUST; PMID 12907642
- KLK3 (kallikrein related peptidase 3): CollecTRI, DoRothEA, ExTRI, TRRUST; PMID 10625666, 16237704, 17483333
- CDKN2A (cyclin dependent kinase inhibitor 2A): CollecTRI, DoRothEA, ExTRI, HTRI, HTRIdb; PMID 19340300, 20139077

Transcription factor: SPDEF (SAM pointed domain containing ETS transcription factor)
